Suv39h1 (MGI:MGI:1099440)
GO-CAM causal activity model. Organism: Mus musculus.

Annotated activities:
- Suv39h1 has RNA polymerase II transcription regulatory region sequence-specific DNA binding [direct assay: PMID 21402781]
- Suv39h1 has histone H3K9 methyltransferase activity [direct assay, mutant phenotype: PMID 23509280, PMID 23695662]
- Suv39h1 has histone H3K9me2 methyltransferase activity [genetic interaction, sequence orthology: PMID 23451023, PMID 23509280]
- Suv39h1 acts causally upstream of or within chromosome organization [author statement supported by traceable reference: PMID 11094092]
- Suv39h1 acts causally upstream of or within regulation of cellular senescence [mutant phenotype: PMID 23695662]
- Suv39h1 acts causally upstream of or within regulation of bone mineralization [genetic interaction: PMID 23695662]
- Suv39h1 acts causally upstream of or within regulation of DNA repair [mutant phenotype: PMID 23695662]
- Suv39h1 acts causally upstream of or within determination of adult lifespan [genetic interaction: PMID 23695662]
- Suv39h1 acts causally upstream of or within blastocyst hatching [mutant phenotype: PMID 27869233]
- Suv39h1 acts causally upstream of or within DNA damage response [sequence orthology: PMID 23509280]
- Suv39h1 acts causally upstream of or within negative regulation of transcription by RNA polymerase II [sequence orthology: PMID 21402781]
- Suv39h1 acts causally upstream of or within cellular response to hypoxia [sequence orthology: PMID 21402781]
- Suv39h1 acts causally upstream of or within regulation of multicellular organism growth [genetic interaction: PMID 23695662]
- Suv39h1 has protein binding; input Setd7 [physical interaction: PMID 23509280]
- Suv39h1 has protein methyltransferase activity [author statement supported by traceable reference: PMID 11094092]
Other statements:
- Suv39h1 (located in heterochromatin) [author statement supported by traceable reference: PMID 11094092]
- Suv39h1 (located in nucleus) [direct assay: PMID 21402781]